diethyl phthalate
Paralichthys olivaceus, Comparative Toxicogenomics Database, MeSH C007379

Diethyl phthalate results in decreased activity of protein:
- GSR (PMID 20674977)
